Isopentenyl diphosphate biosynthesis via DXP pathway in Vibrio vulnificus (strain YJ016)

Class: Isoprenoid biosynthesis

Sub-pathway: isopentenyl diphosphate from 1-deoxy-D-xylulose 5-phosphate
Step 1 of 6: 1-deoxy-D-xylulose 5-phosphate reductoisomerase, gene dxr (VV2551), UniProt Q7MIG6, EC 1.1.1.267
  1-deoxy-D-xylulose 5-phosphate + NADPH + H(+) => 2-C-methyl-D-erythritol 4-phosphate + NADP(+) [RHEA:13717]
  Cofactors: Mg(2+), Mn(2+)
  Evidence for the pathway: by sequence model
Step 2 of 6: 2-C-methyl-D-erythritol 4-phosphate cytidylyltransferase, gene ispD (VV2816), UniProt Q7MHQ4, EC 2.7.7.60
  2-C-methyl-D-erythritol 4-phosphate + CTP + H(+) = 4-CDP-2-C-methyl-D-erythritol + diphosphate [RHEA:13429]
  Evidence for the pathway: by sequence model
Step 3 of 6: 4-diphosphocytidyl-2-C-methyl-D-erythritol kinase, gene ispE (VV0928), UniProt Q7MMZ0, EC 2.7.1.148
  4-CDP-2-C-methyl-D-erythritol + ATP = 4-CDP-2-C-methyl-D-erythritol 2-phosphate + ADP + H(+) [RHEA:18437]
  Evidence for the pathway: by sequence model
Step 4 of 6: 2-C-methyl-D-erythritol 2,4-cyclodiphosphate synthase, gene ispF (VV2814), UniProt Q7MHQ5, EC 4.6.1.12
  4-CDP-2-C-methyl-D-erythritol 2-phosphate = 2-C-methyl-D-erythritol 2,4-cyclic diphosphate + CMP [RHEA:23864]
  Cofactors: a divalent metal cation
  Function: Involved in the biosynthesis of isopentenyl diphosphate (IPP) and dimethylallyl diphosphate (DMAPP), two major building blocks of isoprenoid compounds. Catalyzes the conversion of 4-diphosphocytidyl-2-C-methyl-D-erythritol 2-phosphate (CDP-ME2P) to 2-C-methyl-D-erythritol 2,4-cyclodiphosphate (ME-CPP) with a corresponding release of cytidine 5-monophosphate (CMP).
  Evidence for the pathway: by sequence model
Step 5 of 6: 4-hydroxy-3-methylbut-2-en-1-yl diphosphate synthase (flavodoxin), gene ispG (VV0766), UniProt Q7MNF1, EC 1.17.7.3
  (2E)-4-hydroxy-3-methylbut-2-enyl diphosphate + oxidized [flavodoxin] + H2O + 2 H(+) = 2-C-methyl-D-erythritol 2,4-cyclic diphosphate + reduced [flavodoxin] [RHEA:43604]
  Cofactors: [4Fe-4S] cluster
  Evidence for the pathway: by sequence model
Step 6 of 6: 4-hydroxy-3-methylbut-2-enyl diphosphate reductase, gene ispH (VV0690), UniProt Q7MNM5, EC 1.17.7.4
  isopentenyl diphosphate + 2 oxidized [2Fe-2S]-[ferredoxin] + H2O = (2E)-4-hydroxy-3-methylbut-2-enyl diphosphate + 2 reduced [2Fe-2S]-[ferredoxin] + 2 H(+) [RHEA:24488]
  dimethylallyl diphosphate + 2 oxidized [2Fe-2S]-[ferredoxin] + H2O = (2E)-4-hydroxy-3-methylbut-2-enyl diphosphate + 2 reduced [2Fe-2S]-[ferredoxin] + 2 H(+) [RHEA:24825]
  Cofactors: [4Fe-4S] cluster
  Evidence for the pathway: by sequence model
